Pathway figure: Examples of biological representations that include arrows
Paper: DNA → RNA: What Do Students Think the Arrow Means?. L. Kate Wright, et al. CBE Life Sci Educ. 2014 Summer;13(2):338-348. PMC4041510, F4
Candidate Homo sapiens genes, from OCR of the figure and alias matching: WDTC1

Caption: Examples of biological representations that include arrows. (A) The first steps of the metabolic pathway of glycolysis. (B) Electron transport in the mitochondrial membrane.
